Ligand: β-secretase inhibitor IV
Type: synthetic organic

Targets:
1. beta-secretase 1 [BACE1] (inhibitor, inhibition; pKi 6.6; human; PMID 17432843)
2. beta-secretase 2 [BACE2] (inhibitor, inhibition; pKi 6.6; human; PMID 17432843)
3. cathepsin D [CTSD] (inhibitor, inhibition; pKi 6.3; human; PMID 17432843)